Drug: Albaconazole (USAN/INN)
KEGG drug D09702

## Properties
* Formula: C20H16ClF2N5O2
* Exact mass: 431.0961
* Mol weight: 431.82

## Efficacy
* Antifungal

## Targets
* sterol 14alpha-demethylase

## Interactions
* Drug interaction

## Class
* Antifungal
* DG01523  Triazole antifungal

## Classification
* Drug groups > Antifungal > DG01523  Triazole antifungal
* Antimicrobials > Antifungals > Ergosterol biosynthesis inhibitor > Triazole

## Comment
* Triazole derivative

## Cross-references
* CAS: 187949-02-6
* PubChem: 124490442
* LigandBox: D09702
